NAD biosynthesis II (from tryptophan)

Organism: Mus musculus
Source: MouseCyc (gene list; steps from MetaCyc)

Reaction steps:
[L-tryptophan degradation to 2-amino-3-carboxymuconate semialdehyde]
1. L-tryptophan + dioxygen => N-Formyl-L-kynurenine (EC 1.13.11.11, 1.13.11.52; RXN-8665)
2. N-Formyl-L-kynurenine + H2O => L-kynurenine + formate + H+ (EC 3.5.1.9; ARYLFORMAMIDASE-RXN)
3. L-kynurenine + dioxygen + NADPH + H+ => 3-hydroxy-L-kynurenine + H2O + NADP+ (EC 1.14.13.9; KYNURENINE-3-MONOOXYGENASE-RXN)
4. 3-hydroxy-L-kynurenine + H2O => H+ + 3-hydroxyanthranilate + L-alanine (EC 3.7.1.3; 3-HYDROXY-KYNURENINASE-RXN)
5. 3-hydroxyanthranilate + dioxygen => H+ + 2-amino-3-carboxymuconate-6-semialdehyde (EC 1.13.11.6; 1.13.11.6-RXN)
[NAD biosynthesis from 2-amino-3-carboxymuconate semialdehyde]
6. 2-amino-3-carboxymuconate-6-semialdehyde => quinolinate + H2O (RXN-5721; spontaneous)
7. 5-phospho-α-D-ribose 1-diphosphate + quinolinate + 2 H+ => β-nicotinate D-ribonucleotide + diphosphate + CO2 (EC 2.4.2.19; QUINOPRIBOTRANS-RXN)
8. β-nicotinate D-ribonucleotide + ATP + H+ => nicotinate adenine dinucleotide + diphosphate (EC 2.7.7.18; NICONUCADENYLYLTRAN-RXN)
9. ATP + nicotinate adenine dinucleotide + L-glutamine + H2O => H+ + L-glutamate + AMP + diphosphate + NAD+ (EC 6.3.5.1; NAD-SYNTH-GLN-RXN)

Genes (14): Qprt, Nadsyn1, Nmnat2, Nmnat1, Haao, Kynu, Kmo, For5, For1, For3, For4, Afmid, Ido1, Tdo2

Identifier: NADSYN-PWY
Synonyms: nicotinamide adenine dinucleotide biosynthesis
Pathway class: NAD Biosynthesis
Sub-pathways: NAD biosynthesis from 2-amino-3-carboxymuconate semialdehyde; L-tryptophan degradation to 2-amino-3-carboxymuconate semialdehyde
Expected taxonomic range: Eukaryota; Bacteria
References: PMID 6997723, 14977569, 16698895, 14700627, 12648681, 14724176, 5829238, 12062417, 14001084

Summary (from the reference record of this pathway):
General Background

Nicotinamide adenine dinucleotide (NAD) and its phosphorylated derivative, nicotinamide adenine dinucleotide phosphate (NADP) are two of the most important coenzymes in redox reactions in the cell. Generally, NAD is involved in catabolic reactions, while NADP is involved in anabolic reactions. Because of the positive charge on the nitrogen atom in the nicotinamide ring, the oxidized forms of these compounds are often depicted as NAD+ and NADP+, respectively.

Most oxidation reactions in cells are accomplished by the removal of hydrogen atoms. In reactions where NAD or NADP participate, two hydrogen atoms are typically removed from the substrate. During the reduction of NAD+ (or NADP+) the molecule acquires two electrons and one proton, while the second proton is released into the medium. Thus a typical reaction involving NAD is in the form:

NAD+ + 2H -> NADH + H+

Additional roles for NAD in the cell have been suggested, including involvement in transcriptional regulation, longevity, and age-associated diseases. In yeast, it has been shown that NAD affects longevity and transcriptional silencing through the regulation of the Sir2p family of NAD-dependent deacetylases [PMID 12648681, 14724176].

NAD is synthesised via two major pathways in both prokaryotic and eukaryotic systems; the de novo pathway, and the salvage pathway.

About This Pathway

As a general rule, most prokaryotes utilize the aspartate de novo pathway, in which the nicotinate moiety of NAD is synthesized from aspartate (see NAD biosynthesis I (from aspartate)). In eukaryotes, the de novo pathway starts with tryptophan (this pathway).

The role of tryptophan as a precursor in eukaryotic NAD biosynthesis was first suggested by nutritional studies in which humans stricken with pellagra, a nicotinamide (niacine) deficiency disease, recovered after the addition of tryptophan or niacin to their diets [Krehl45]. Other studies established tryptophan as a precursor of NAD in many animal and plant systems [PMID 6997723]. This pathway is closely related to the catabolic pathway of tryptophan ( L-tryptophan degradation I (via anthranilate)), suggesting an evolutionary link between the two.

Though rare, the synthesis of NAD from tryptophan in prokaryotes has been observed in several organisms. Wilson and Henderson reported that Xanthomonas arboricola pv. pruni requires niacin for growth and can use tryptophan or 3-hydroxyanthranilic acid as a substitute [PMID 14001084]. Some members of the Actinomycete group were also reported to utilize tryptophan for NAD biosynthesis [PMID 5829238].

Recent studies based on comparative genome analysis have identified the five genes involved in the "eukaryotic" pathway in several bacterial strains, confirming that some bacteria may indeed utilize this pathway rather than the aspartate pathway [PMID 14700627].

In yeast, the de novo pathway consists of six enzymatic steps (catalyzed by the products of the BNA genes) and one non-enzymatic reaction. After the last enzymatic reaction (catalyzed by Bna6p), the de novo pathway converges with the salvage pathway [PMID 12062417].

In plants:

In plants current evidence strongly supports the NAD biosynthetic route from L-aspartate ( NAD biosynthesis I (from aspartate)). However, the finding of gene homologs encoding enzymes of the early steps in the kynurenine pathway (this pathway) in the genome sequence of rice ( Oryza sativa) does not rule out this pathway in monocotyledones and remains to be further investigated [PMID 16698895] [PMID 14977569].
